Organism: Staphylococcus aureus (strain N315)

Sub-pathway: heme A from heme O
Step 1 of 1: Heme A synthase, gene ctaA (SA0964), UniProt Q7A665, EC 1.17.99.9
  Fe(II)-heme o + 2 A + H2O => Fe(II)-heme a + 2 AH2 [RHEA:63388]
  Cofactors: heme b
  Location: Cell membrane; Multi-pass membrane protein
  Function: Catalyzes the conversion of heme O to heme A by two successive hydroxylations of the methyl group at C8. The first hydroxylation forms heme I, the second hydroxylation results in an unstable dihydroxymethyl group, which spontaneously dehydrates, resulting in the formyl group of heme A.
  Evidence for the pathway: by sequence model

Pathway: heme A biosynthesis (porphyrin-containing compound metabolism) in Staphylococcus aureus (strain N315).
